Relations of Homo sapiens GABRR1 in Comparative Toxicogenomics Database, through Pathway Commons
This database curates links between chemicals and genes. Its gene-to-gene pairs are inferred by rule, often only because both genes are linked to the same chemical, so the cited papers may not show a direct effect.

GABRR1 has its expression controlled by ESR2 [PMID 14699072].
GABRR1 is affected by Arsenic Trioxide [PMID 26705709]; CGP 52608 [PMID 28238834]; all-trans-retinoic acid [PMID 21934132]; benzo[a]pyrene [PMID 27901495]; benzo[e]pyrene [PMID 30157460]; bisphenol A [PMID 29275510, 30816183]; dieldrin; endosulfan; hexachlorocyclohexane; methapyrilene [PMID 30157460]; raloxifene hydrochloride [PMID 14699072]; sarin [PMID 19522546]; thimerosal [PMID 27188386]; triadimefon [PMID 26705709]; trichostatin A [PMID 26705709].
GABRR1 is in a complex with RORA.